Caption: The synthesis pathway for producing Cr-SNS-R catalysts
Paper: Selective trimerization of ethylene using chromium catalysts complexed with tridentate ligands supported on titanium modified silica. Younes Habibi, et al. Sci Rep. 2025;15(NA). PMC12104422, F2
Pathway figure: Selective trimerization of ethylene using chromium catalysts complexed with tridentate ligands supported on titanium modified silica
